Curated chemical-gene interactions, Comparative Toxicogenomics Database
Organism: Danio rerio

Effects on cell and tissue processes:
- [the compound results in increased abundance of Calcium] inhibits the reaction [[Cadmium Chloride results in increased abundance of Cadmium] which affects auditory behavior], in Embryo, Nonmammalian (PMID 37060951)
- [the compound results in increased abundance of Calcium] inhibits the reaction [[Cadmium Chloride results in increased abundance of Cadmium] which results in decreased otolith development], in Embryo, Nonmammalian, Saccule and Utricle (PMID 37060951)
- [the compound results in increased abundance of Calcium] inhibits the reaction [[Cadmium Chloride results in increased abundance of Cadmium] which affects swimming behavior], in Embryo, Nonmammalian (PMID 37060951)

Compound: Calcium Chloride (MeSH D002122)
